Ranbp1 (MGI:MGI:96269)
GO-CAM causal activity model. Organism: Mus musculus.

Annotated activities:
- Ranbp1 acts causally upstream of or within spindle organization [PMID 12840069]
- Ranbp1 acts causally upstream of or within positive regulation of mitotic centrosome separation [PMID 12840069]
Other statements:
- Ranbp1 (located in centrosome) [PMID 12840069]
- Ranbp1 (located in cytoplasm) [PMID 12840069]